MRM2 (SGD:S000003104)
GO-CAM causal activity model. Organism: Saccharomyces cerevisiae S288C.

Annotated activities:
- MRM2 acts in rRNA methylation [mutant phenotype: PMID 11867542]
- MRM2 has rRNA (uridine-2'-O-ribose)-methyltransferase activity [mutant phenotype: PMID 14636587]
Other statements:
- MRM2 (located in mitochondrion) [direct assay: PMID 11867542]
- rRNA (uridine-2'-O-ribose)-methyltransferase activity